ADSL (Homo sapiens): relations recorded in HumanCyc
The pairs below are inferred automatically from reactions and complexes. Any citations are for those, not for the pair itself.

ADSL catalyses a step that precedes the step catalysed by AMPD1 [PMID 1302001, 1400401, 1429593, 2004782, 2345176, 8366112 and 3 more]; AMPD2 [PMID 1302001, 1400401, 1429593, 2004782, 2345176, 7646062 and 5 more]; AMPD3 [PMID 1302001, 1400401, 1429593, 2004782, 2345176, 8366112 and 3 more]; FH [PMID 409634, 1302001, 2004782, 16973378, 22812634]; NT5C1A [PMID 8967393, 11133996, 16973378]; NT5C1B [PMID 8366112, 10958654, 11690631, 12750059, 16973378]; NT5C2 [PMID 1302001, 2004782, 11133996, 16973378]; NT5C3A [PMID 16973378]; NT5E [PMID 16973378].